Secondary metabolite biosynthesis in Aspergillus nomiae (Aspergillus nomius)

Class: Secondary metabolite biosynthesis

Member: Arginine-containing cyclodipeptide synthase anoA, gene anoA, UniProt P9WEK0, EC 6.3.2.-
  L-tryptophyl-tRNA(Trp) + L-arginyl-tRNA(Arg) => cyclo(L-arginyl-L-tryptophyl) + tRNA(Trp) + tRNA(Arg) + H(+) [RHEA:80411] PMID:36702957
  Function: Arginine-containing cyclodipeptide synthase; part of the cluster that mediates the biosynthesis of a highly modified cyclo-arginine-tryptophan dipeptide (cRW) (PubMed:36702957). Within the pathway, AnoA acts as the scaffold-generating enzyme and is responsible for formation of the cyclo-Arg-Trp diketopiperazine (cRW) from L-arginyl-tRNA(Arg) + L-tryptophanyl-tRNA(Trp) (PubMed:36702957). Additional enzymes from the cluster then further modify the cyclo-Arg-Asp diketopiperazine (cRW) scaffold (Probable).
  Evidence for the pathway: experimental (PMID:36702957)
